MNXR148698: 5-Dehydro-4-deoxy-D-glucuronate ketol-isomerase

Reaction: 3-deoxy-D-glycero-2,5-hexodiulosonate = 4-deoxy-L-threo-hex-4-enopyranuronate
Mass and charge balanced.
Compounds:
- 3-deoxy-D-glycero-2,5-hexodiulosonate (MNXM1709; chebi:29071), C6H7O6, charge -1, SMILES O=C([O-])C(=O)C[C@H](O)C(=O)CO
- 4-deoxy-L-threo-hex-4-enopyranuronate (MNXM729034; chebi:195277), C6H7O6, charge -1, SMILES O=C([O-])C1=C[C@H](O)[C@@H](O)C(O)O1
EC numbers: 5.3.1.17 (5-dehydro-4-deoxy-D-glucuronate isomerase)

The same reaction in each source database:
- ModelSEED rxn03043 (5-Dehydro-4-deoxy-D-glucuronate ketol-isomerase; 5-keto-4-deoxyuronate isomerase; R04383): 5-Dehydro-4-deoxy-D-glucuronate = 2,5-Diketo-3-deoxy-D-gluconate
